Ndufa6 (MGI:MGI:1914380)
GO-CAM causal activity model. Organism: Mus musculus.

Annotated activities:
- Ndufa6 has no recorded molecular function [GO_REF:0000015]
Other statements:
- Ndufa6 (located in mitochondrion (part of brain)) [PMID 14651853]
- Ndufa6 (located in mitochondrion (part of heart)) [PMID 14651853]
- Ndufa6 (located in mitochondrion (part of liver)) [PMID 14651853]
- Ndufa6 (located in mitochondrion (part of metanephros)) [PMID 14651853]
- Ndufa6 (located in mitochondrion) [PMID 18614015]